Tumor necrosis factor receptor-associated factor 1 pathways involved in T cell survival
Tumor necrosis family receptor superfamily member 9/tumor necrosis factor receptor-associated factor 1 pathway on hepatitis C viral persistence and natural history. Julia Peña-Asensio, et al. World J Hepatol. 2020 Oct 27;12(10):754-765. PMC7643212, Figure 4

Tumor necrosis factor receptor-associated factor 1 pathways involved in T cell survival. Scheme of T cell survival pathways. Interleukin (IL)-7/IL-7 receptor (CD127) increases the level of the anti-apoptotic molecule myeloid leukemia cell differentiation protein (Mcl-1) via signal transducer and activator of transcription 5. After T cell receptor activation, tumor necrosis factor receptor (TNFR)-associated factor 1 (TRAF1) level is upregulated via nuclear factor-kappa B. TRAF1 is the signal transducer of the positive checkpoint TNFR superfamily member 9 (4-1BB). 4-1BB stimulation downregulates Bim via extracellular signal-related kinase. IL-7 induces TRAF1 expression, increasing its anti-apoptotic effect by improving 4-1BB signaling. Together, 4-1BB and CD127 balance Bim and Mcl-1. HCV: Hepatitis C virus; 4-1BB: Tumor necrosis family receptor superfamily member 9; ERK: Extracellular signal-regulated kinase; TRAF1: Tumor necrosis factor receptor-associated factor 1; Mcl-1: Myeloid leukemia cell differentiation protein; IL: Interleukin; NF-Κb: Nuclear factor kappa B; MHC: Major histocompatibility complex; TCR: T cell receptor.

Text mining of the figure suggests these Homo sapiens genes: TRAF1, FOXO1, JAK3
